RGA1 (SGD:S000005653)
GO-CAM causal activity model. Organism: Saccharomyces cerevisiae S288C.

Annotated activities:
- RGA1 has GTPase activator activity; input CDC42 [direct assay: PMID 7498791]
- RGA1 has GTPase activator activity [genetic interaction: PMID 7498791]
- RGA1 acts in establishment of cell polarity [mutant phenotype: PMID 18166650]
- RGA1 acts in septin ring organization [genetic interaction: PMID 14517318]
- RGA1 acts in axial cellular bud site selection [mutant phenotype: PMID 29074565]
- RGA1 acts in budding cell isotropic bud growth [physical interaction: PMID 7498791]
- RGA1 acts in pheromone response MAPK cascade [genetic interaction: PMID 7498791]
- RGA1 acts in positive regulation of pseudohyphal growth [physical interaction: PMID 7498791]
- RGA1 acts in budding cell apical bud growth [physical interaction: PMID 7498791]
- RGA1 acts in actin filament organization [mutant phenotype: PMID 8657111]
- RGA1 acts in invasive growth in response to glucose limitation [physical interaction: PMID 7498791]
- RGA1 has zinc ion binding [automatically integrated combinatorial: PMID 30358795]
Other statements:
- RGA1 (located in cellular birth scar) [direct assay: PMID 29074565]
- RGA1 (located in cellular bud neck split septin rings) [direct assay: PMID 18166650]
- RGA1 (located in cellular bud neck) [high throughput direct assay: PMID 22842922]
- RGA1 (located in cellular bud scar) [direct assay: PMID 29074565]
- RGA1 (located in cytoplasm) [high throughput direct assay: PMID 22842922]